cytokinins 7-N-glucoside biosynthesis

Organisms with evidence: Arabidopsis thaliana
Source: PlantCyc 17.0

Reaction steps:
1. UDP-α-D-glucose + trans-zeatin-O-glucoside => H+ + trans-zeatin-O-glucoside-7-N-glucoside + UDP (EC 2.4.1; RXN-4736)
   enzyme: UDP glycosyltransferase [Arabidopsis thaliana], encoded by UGT76C1 (AT5G05870), UGT76C2 (AT5G05860); evidence: PMID 15342621
2. UDP-α-D-glucose + cis-zeatin => H+ + cis-zeatin-7-N-glucoside + UDP (EC 2.4.1; RXN-4733)
   enzyme: UDP glycosyltransferase [Arabidopsis thaliana], encoded by UGT76C1 (AT5G05870), UGT76C2 (AT5G05860); evidence: PMID 15342621
3. UDP-α-D-glucose + kinetin => H+ + kinetin-7-N-glucoside + UDP (EC 2.4.1; RXN-4731)
   enzyme: UDP glycosyltransferase [Arabidopsis thaliana], encoded by UGT76C1 (AT5G05870), UGT76C2 (AT5G05860); evidence: PMID 15342621
4. UDP-α-D-glucose + benzyladenine => H+ + benzyladenine-7-N-glucoside + UDP (EC 2.4.1; RXN-4729)
   enzyme: UDP glycosyltransferase [Arabidopsis thaliana], encoded by UGT76C1 (AT5G05870), UGT76C2 (AT5G05860); evidence: PMID 15342621
5. UDP-α-D-glucose + N6-dimethylallyladenine => H+ + isopentenyladenine-7-N-glucoside + UDP (EC 2.4.1; RXN-4727)
   enzyme: UDP glycosyltransferase [Arabidopsis thaliana], encoded by UGT76C1 (AT5G05870), UGT76C2 (AT5G05860); evidence: PMID 15342621
6. UDP-α-D-glucose + dihydrozeatin => H+ + dihydrozeatin-7-N-glucose + UDP (EC 2.4.1; RXN-4724)
   enzyme: UDP glycosyltransferase [Arabidopsis thaliana], encoded by UGT76C1 (AT5G05870); evidence: PMID 15342621
7. UDP-α-D-glucose + trans-zeatin => H+ + trans-zeatin-7-N-glucoside + UDP (EC 2.4.1; RXN-4721)
   enzyme: UDP glycosyltransferase [Arabidopsis thaliana], encoded by UGT76C1 (AT5G05870), UGT76C2 (AT5G05860); evidence: PMID 15342621

Genes (2): UGT76C1, UGT76C2

Identifier: PWY-2881
Pathway class: Glycosylation; Cytokinin Biosynthesis; Metabolic Clusters
References: PMID 1534621, 15342621, 8235622

Summary:
Several types of cytokinins conjugation exist which render cytokinins inactive. When plants are subjected to high levels of cytokinin application, the major conjugate that forms is the 7-N-glucoside [PMID 15342621]. In contrast to the O-glucosides, the 7-N- and 9-N-glucosides are resistant to glucosidases [PMID 8235622], and this feature, together with their accimilation in the plant, has led to the suggestion that N-glucosylation is involved in detoxification [PMID 15342621].
